Curated chemical-gene interactions, Comparative Toxicogenomics Database
Organism: Mus musculus

The compound results in decreased expression of mRNA:
- Akt1, Egfr, Mapk1, Trp53, Vegfa (PMID 36819991)
- Nos2 (PMID 18448292)

The compound results in increased expression of protein:
- Casp3, Cdkn1a, Dram1, Trp53 (PMID 31288002)
- Ifng (PMID 12755373)

The compound results in decreased expression of protein:
- Il1b, Tnf (PMID 37563784)
- Il4, Il5 (PMID 12755373)
- Ccnd1 (PMID 31288002)

The compound results in decreased activity of protein:
- Cat, Txnrd1 (PMID 31288002)
- Maoa (PMID 23009399)

The compound results in increased expression of mRNA:
- Cyp1a1 (PMID 20930378)
- Tyr (PMID 21071833)

Interactions in context:
- [the compound co-treated with Cisplatin] results in increased expression of ABCC2 protein (PMID 23770416)
- the compound inhibits the reaction [Cisplatin results in increased expression of ABCC2 protein] (PMID 23770416)
- the compound inhibits the reaction [Cisplatin results in increased expression of ABCC4 protein] (PMID 23770416)
- the compound inhibits the reaction [Carbon Tetrachloride results in increased expression of ACTA2 protein] (PMID 19747501)
- the compound inhibits the reaction [Tetrachlorodibenzodioxin results in increased localization of AHR protein] (PMID 20450880)
- the compound inhibits the reaction [Antimycin A results in decreased activity of AKT1 protein] (PMID 21782929)
- the compound inhibits the reaction [INS1 protein results in increased activity of AKT1 protein] (PMID 18591783)
- the compound inhibits the reaction [Lipopolysaccharides results in decreased expression of AKT1 mRNA] (PMID 37379125)
- the compound inhibits the reaction [Lipopolysaccharides results in increased phosphorylation of AKT1 protein] (PMID 18720166)
- the compound inhibits the reaction [Cisplatin results in increased expression of BAX protein] (PMID 38103742)
- the compound inhibits the reaction [Cisplatin results in decreased expression of BCL2 protein] (PMID 38103742)
- the compound inhibits the reaction [Cisplatin results in increased cleavage of and results in increased expression of CASP3 protein] (PMID 23770416)
- the compound inhibits the reaction [Tunicamycin results in increased expression of CASP3 protein modified form] (PMID 32407927)
- Fluorouracil promotes the reaction [the compound results in decreased activity of CAT protein] (PMID 31288002)
- the compound inhibits the reaction [Doxorubicin results in increased activity of CAT protein] (PMID 18503759)
- the compound promotes the reaction [Fluorouracil results in decreased activity of CAT protein] (PMID 31288002)
- Fluorouracil promotes the reaction [the compound results in decreased expression of CCND1 protein] (PMID 31288002)
- the compound promotes the reaction [Fluorouracil results in decreased expression of CCND1 protein] (PMID 31288002)
- Fluorouracil promotes the reaction [the compound results in increased expression of CDKN1A protein] (PMID 31288002)
- the compound promotes the reaction [Fluorouracil results in increased expression of CDKN1A protein] (PMID 31288002)
- the compound inhibits the reaction [Lipopolysaccharides results in increased phosphorylation of CHUK protein] (PMID 37390879)
- the compound inhibits the reaction [Lipopolysaccharides results in increased expression of CXCL10 mRNA] (PMID 19426678)
- the compound inhibits the reaction [Poly I-C results in increased expression of CXCL10 mRNA] (PMID 19426678)
- the compound inhibits the reaction [Lipopolysaccharides results in increased expression of CXCL9 mRNA] (PMID 19426678)
- the compound inhibits the reaction [Poly I-C results in increased expression of CXCL9 mRNA] (PMID 19426678)
- the compound affects the reaction [beta-Naphthoflavone results in increased expression of CYP1A1 mRNA] (PMID 20930378)
- the compound inhibits the reaction [Cisplatin results in increased expression of CYP2E1 protein] (PMID 23770416)
- the compound inhibits the reaction [Thapsigargin results in increased expression of DDIT3 protein] (PMID 32407927)
- the compound inhibits the reaction [Tunicamycin results in increased expression of DDIT3 mRNA] (PMID 32407927)
- the compound inhibits the reaction [Tunicamycin results in increased expression of DDIT3 protein] (PMID 32407927)
- Fluorouracil promotes the reaction [the compound results in increased expression of DRAM1 protein] (PMID 31288002)
- the compound promotes the reaction [Fluorouracil results in increased expression of DRAM1 protein] (PMID 31288002)
- the compound inhibits the reaction [Tunicamycin results in increased expression of FASN mRNA] (PMID 32407927)
- the compound inhibits the reaction [Carbon Tetrachloride results in increased expression of GFAP protein] (PMID 19747501)
- [the compound co-treated with 4(G)-alpha-glucopyranosyl-rutin] inhibits the reaction [Doxorubicin results in decreased activity of GPX1 protein] (PMID 9242351)
- the compound inhibits the reaction [Lipopolysaccharides results in increased expression of GSDMD protein] (PMID 37379125)
- the compound inhibits the reaction [Vehicle Emissions analog results in increased expression of HMOX1 protein] (PMID 10975858)
- the compound inhibits the reaction [Tunicamycin results in increased expression of HSPA5 mRNA] (PMID 32407927)
- the compound inhibits the reaction [Tunicamycin results in increased expression of HSPA5 protein] (PMID 32407927)
- the compound inhibits the reaction [Lipopolysaccharides results in increased expression of IFNB1 mRNA] (PMID 19426678)
- the compound inhibits the reaction [Poly I-C results in increased expression of IFNB1 mRNA] (PMID 19426678)
- the compound inhibits the reaction [Lipopolysaccharides results in increased secretion of IL10 protein] (PMID 16934226)
- the compound inhibits the reaction [Lipopolysaccharides results in increased expression of IL12B mRNA] (PMID 19426678)
- the compound inhibits the reaction [Poly I-C results in increased expression of IL12B mRNA] (PMID 19426678)
- the compound inhibits the reaction [Lipopolysaccharides results in increased secretion of IL1B protein] (PMID 37390879)
- the compound inhibits the reaction [Rotenone results in increased secretion of IL1B protein] (PMID 30207190)
- the compound inhibits the reaction [Lipopolysaccharides results in increased expression of IL27 mRNA] (PMID 19426678)
- the compound inhibits the reaction [Poly I-C results in increased expression of IL27 mRNA] (PMID 19426678)
- the compound inhibits the reaction [lipopolysaccharide, E. coli O26-B6 results in increased expression of IL6 protein] (PMID 11123379)
- the compound inhibits the reaction [Lipopolysaccharides results in increased expression of IL6 mRNA] (PMID 19426678)
- the compound inhibits the reaction [Lipopolysaccharides results in increased expression of IL6 protein] (PMID 37379125)
- the compound inhibits the reaction [Lipopolysaccharides results in increased secretion of IL6 protein] (PMID 37390879)
- the compound inhibits the reaction [Poly I-C results in increased expression of IL6 mRNA] (PMID 19426678)
- the compound inhibits the reaction [TNF protein results in increased expression of IL6 protein] (PMID 18720166)
- the compound inhibits the reaction [INS1 protein affects the localization of SLC2A4 protein] (PMID 18591783)
- the compound inhibits the reaction [INS1 protein results in increased phosphorylation of INSR protein] (PMID 18591783)
- the compound inhibits the reaction [INS1 protein results in increased uptake of Deoxyglucose] (PMID 18591783)
- the compound inhibits the reaction [Lipopolysaccharides promotes the reaction [IRF3 protein binds to IRF3 protein]] (PMID 19426678)
- the compound inhibits the reaction [Lipopolysaccharides results in increased phosphorylation of IRF3 protein] (PMID 19426678)
- the compound inhibits the reaction [Cisplatin results in increased phosphorylation of JAK1 protein] (PMID 38103742)
- the compound inhibits the reaction [Lipopolysaccharides results in increased phosphorylation of JUN protein] (PMID 37390879)
- the compound inhibits the reaction [Rotenone results in increased expression of LRRK2 mRNA] (PMID 30207190)
- [Rotenone co-treated with the compound] results in increased expression of LRRK2 mRNA (PMID 30207190)
- the compound inhibits the reaction [MAOA protein results in increased abundance of hydroxyindoleacetaldehyde] (PMID 23009399)
- the compound inhibits the reaction [MAOA protein results in increased metabolism of Serotonin] (PMID 23009399)
- the compound inhibits the reaction [[MAOA protein results in increased metabolism of Serotonin] which results in increased abundance of hydroxyindoleacetaldehyde] (PMID 23009399)
- the compound inhibits the reaction [Lipopolysaccharides results in increased phosphorylation of MAPK1 protein] (PMID 37390879)
- the compound inhibits the reaction [Lipopolysaccharides results in increased phosphorylation of MAPK3 protein] (PMID 37390879)
- the compound inhibits the reaction [Carbon Tetrachloride results in decreased expression of MMP9 protein] (PMID 19747501)
- the compound promotes the reaction [Rotenone results in increased expression of NFE2L2 mRNA] (PMID 30207190)
- the compound inhibits the reaction [lipopolysaccharide, E. coli O26-B6 results in decreased expression of and results in increased phosphorylation of NFKBIA protein] (PMID 11123379)
- the compound inhibits the reaction [Lipopolysaccharides results in increased phosphorylation of NFKBIA protein] (PMID 16934226, 37390879)
- the compound inhibits the reaction [Lipopolysaccharides results in increased expression of NOS2 mRNA] (PMID 19426678)
- the compound inhibits the reaction [Lipopolysaccharides results in increased expression of NOS2 protein] (PMID 16934226, 37379125)
- the compound inhibits the reaction [Tunicamycin results in increased expression of PARP1 protein modified form] (PMID 32407927)
- the compound inhibits the reaction [Rotenone results in decreased expression of PRKN mRNA] (PMID 30207190)
- [Rotenone co-treated with the compound] results in increased expression of PRKN mRNA (PMID 30207190)
- the compound inhibits the reaction [Cisplatin results in increased expression of PTGS2 protein] (PMID 23770416)
- the compound inhibits the reaction [Cisplatin results in increased expression of RELA protein] (PMID 23770416)
- the compound inhibits the reaction [Lipopolysaccharides results in increased phosphorylation of RELA protein] (PMID 37390879)
- the compound inhibits the reaction [Tunicamycin results in increased expression of SESN2 mRNA] (PMID 32407927)
- the compound inhibits the reaction [Tunicamycin results in increased expression of SESN2 protein] (PMID 32407927)
- the compound inhibits the reaction [Carbon Tetrachloride results in increased activity of SOD1 protein] (PMID 19747501)
- the compound inhibits the reaction [Tunicamycin results in increased expression of SREBF1 mRNA] (PMID 32407927)
- the compound inhibits the reaction [Cisplatin results in increased phosphorylation of STAT3 protein] (PMID 38103742)
- the compound inhibits the reaction [Cisplatin results in increased expression of TNF protein] (PMID 23770416)
- the compound inhibits the reaction [lipopolysaccharide, E. coli O26-B6 results in increased expression of TNF protein] (PMID 11123379)
- the compound inhibits the reaction [Lipopolysaccharides results in increased expression of TNF mRNA] (PMID 19426678)
- the compound inhibits the reaction [Lipopolysaccharides results in increased expression of TNF protein] (PMID 18720166, 37379125)
- the compound inhibits the reaction [Lipopolysaccharides results in increased secretion of TNF protein] (PMID 16934226)
- the compound inhibits the reaction [Poly I-C results in increased expression of TNF mRNA] (PMID 19426678)
- Fluorouracil promotes the reaction [the compound results in increased expression of TRP53 protein] (PMID 31288002)
- the compound inhibits the reaction [Cisplatin results in increased expression of TRP53 protein] (PMID 23770416)
- the compound promotes the reaction [Fluorouracil results in increased expression of TRP53 protein] (PMID 31288002)
- the compound promotes the reaction [Rotenone results in increased expression of TXN1 mRNA] (PMID 30207190)
- UGT1A9 protein results in increased glucuronidation of the compound (PMID 32009392)

Effects on cell and tissue processes:
- the compound inhibits the reaction [teleocidins results in increased activation of protein kinase C activity], in Skin (PMID 3089985)
- the compound inhibits the reaction [[Cisplatin affects creatinine metabolic process] which results in increased abundance of Creatinine], in Serum (PMID 37057715)
- the compound inhibits the reaction [INS protein results in increased establishment of protein localization to plasma membrane], in 3T3-L1 Cells (PMID 30591588)
- the compound inhibits the reaction [[INS protein results in increased establishment of protein localization to plasma membrane] which affects the localization of SLC2A4 protein], in 3T3-L1 Cells (PMID 30591588)
- Fluorouracil promotes the reaction [the compound results in increased glutathione metabolic process], in Epithelial Cells, Cell Line, Tumor (PMID 31288002)
- Fluorouracil promotes the reaction [[the compound results in increased glutathione metabolic process] which results in decreased abundance of Glutathione], in Epithelial Cells, Cell Line, Tumor (PMID 31288002)
- the compound promotes the reaction [Fluorouracil results in increased glutathione metabolic process], in Epithelial Cells, Cell Line, Tumor (PMID 31288002)
- the compound promotes the reaction [[Fluorouracil results in increased glutathione metabolic process] which results in decreased abundance of Glutathione], in Epithelial Cells, Cell Line, Tumor (PMID 31288002)
- the compound results in increased glutathione metabolic process, in Epithelial Cells, Cell Line, Tumor (PMID 31288002)
- [the compound results in increased glutathione metabolic process] which results in decreased abundance of Glutathione, in Epithelial Cells, Cell Line, Tumor (PMID 31288002)
- the compound inhibits the reaction [Paraquat affects heart contraction], in Myocytes, Cardiac (PMID 28115273)
- Fluorouracil promotes the reaction [the compound results in increased lipid oxidation], in Epithelial Cells, Cell Line, Tumor (PMID 31288002)
- Fluorouracil promotes the reaction [[the compound results in increased lipid oxidation] which results in increased abundance of Malondialdehyde], in Epithelial Cells, Cell Line, Tumor (PMID 31288002)
- the compound inhibits the reaction [Tunicamycin results in increased lipid oxidation], in Liver (PMID 32407927)
- the compound inhibits the reaction [[Tunicamycin results in increased lipid oxidation] which results in increased abundance of 4-hydroxy-2-nonenal], in Liver (PMID 32407927)
- the compound promotes the reaction [Fluorouracil results in increased lipid oxidation], in Epithelial Cells, Cell Line, Tumor (PMID 31288002)
- the compound promotes the reaction [[Fluorouracil results in increased lipid oxidation] which results in increased abundance of Malondialdehyde], in Epithelial Cells, Cell Line, Tumor (PMID 31288002)
- the compound results in increased lipid oxidation, in Epithelial Cells, Cell Line, Tumor (PMID 31288002)
- [the compound results in increased lipid oxidation] which results in increased abundance of Malondialdehyde, in Epithelial Cells, Cell Line, Tumor (PMID 31288002)
- the compound inhibits the reaction [Oxygen deficiency results in increased negative regulation of ATP biosynthetic process], in Myocytes, Cardiac, Cell Line (PMID 28942281)
- the compound inhibits the reaction [Rotenone results in increased negative regulation of cell population proliferation], in Microglia, Cell Line, Transformed (PMID 30207190)
- the compound results in increased negative regulation of cell population proliferation, in Microglia, Cell Line, Transformed (PMID 30207190)
- the compound results in increased negative regulation of inflammatory response, in Hippocampus (PMID 37563784)
- CDM-3008 inhibits the reaction [the compound inhibits the reaction [Cisplatin results in increased negative regulation of mitochondrial membrane potential]], in Cochlea, Cell Line (PMID 38103742)
- the compound inhibits the reaction [Cisplatin results in increased negative regulation of mitochondrial membrane potential], in Cochlea, Cell Line (PMID 38103742)
- Fluorouracil promotes the reaction [the compound results in increased negative regulation of superoxide dismutase activity], in Epithelial Cells, Cell Line, Tumor (PMID 31288002)
- the compound promotes the reaction [Fluorouracil results in increased negative regulation of superoxide dismutase activity], in Epithelial Cells, Cell Line, Tumor (PMID 31288002)
- the compound results in increased negative regulation of superoxide dismutase activity, in Epithelial Cells, Cell Line, Tumor (PMID 31288002)
- the compound inhibits the reaction [[Lipopolysaccharides affects nitric oxide metabolic process] which results in increased abundance of Nitric Oxide], in RAW 264.7 Cells (PMID 37390879)
- the compound inhibits the reaction [Lipopolysaccharides results in increased plasma membrane raft assembly], in Macrophages (PMID 18720166)
- CDM-3008 inhibits the reaction [the compound inhibits the reaction [Cisplatin results in increased positive regulation of apoptotic process]], in Cochlea, Cell Line (PMID 38103742)
- the compound inhibits the reaction [Cisplatin results in increased positive regulation of apoptotic process], in Cochlea, Cell Line (PMID 38103742)
- the compound inhibits the reaction [Rotenone results in increased positive regulation of cytolysis], in Microglia, Cell Line, Transformed (PMID 30207190)
- the compound inhibits the reaction [Tunicamycin results in increased positive regulation of endoplasmic reticulum unfolded protein response], in Liver (PMID 32407927)
- the compound results in decreased positive regulation of mitochondrial membrane potential, in Myocytes, Cardiac, Cell Line (PMID 28942281)
- the compound inhibits the reaction [lipopolysaccharide, E coli O55-B5 results in increased positive regulation of nitric oxide biosynthetic process], in RAW 264.7 Cells (PMID 18448292)
- CDM-3008 inhibits the reaction [the compound inhibits the reaction [Cisplatin results in increased positive regulation of reactive oxygen species biosynthetic process]], in Cochlea, Cell Line (PMID 38103742)
- the compound inhibits the reaction [Cisplatin results in increased positive regulation of reactive oxygen species biosynthetic process], in Cochlea, Cell Line (PMID 38103742)
- the compound results in increased response to 5-fluorouracil, in Epithelial Cells, Cell Line, Tumor (PMID 31288002)
- [Fluorouracil results in increased response to flavonoid] which results in increased susceptibility to the compound, in Epithelial Cells, Cell Line, Tumor (PMID 31288002)
- the compound inhibits the reaction [Lipopolysaccharides results in decreased wound healing, spreading of cells], in RAW 264.7 Cells (PMID 37379125)

Compound: Luteolin (MeSH D047311)
